Proposed degradation pathways of a pDOT chain, where X = H and Me, and Y = OH and OTf for BF3·Et2O-initiated and MeOTf-initiated polymers, respectively
Degradable
Vinyl-Based Polymers by Radical Ring-Opening
Polymerization: A User Guide. Bastien Luzel, et al. ACS Polym Au. 2026 Apr 11;6(3). PMC13261740, F60

Proposed degradation pathways of a pDOT chain, where X = H and Me, and Y = OH and OTf for BF3·Et2O-initiated and MeOTf-initiated polymers, respectively. Reproduced from ref with permission. Copyright 2024 Elsevier
